Kinetic measurements of one enzymatic reaction
Arabidopsis thaliana: palmitoyl-CoA hydrolase (EC 3.1.2.2), ACH2 (Q8GYW7). Source: Biochemical and molecular characterization of ACH2, an acyl-CoA thioesterase from Arabidopsis thaliana (PMID 14660652).
  - forward direction; rate law Hill Cooperativity; recombinant; pH 8; S_half(Lauroyl-CoA) 1.78e-05 M, Hill coefficient(Lauroyl-CoA) 3.8, concentration(Lauroyl-CoA) 2e-05 M, concentration(unknown compound) 0.0027 mg/ml, Vmax 0.0002417 mol s^-1 g^-1
Escherichia coli: Thiolester hydrolases (EC 3.1.2), entH (P0A8Y8). Source: In vitro kinetic analysis of substrate specificity in enterobactin biosynthetic lower pathway enzymes provides insight into the biochemical function of the hot dog-fold thioesterase EntH (PMID 19119850).
  - forward direction; rate law Michaelis-Menten; recombinant; pH 7.5, 25 °C; Km(Lauroyl-CoA) 4.5e-05 ± 2e-06 M, kcat 0.0281 ± 0.0003 s^-1
Escherichia coli: palmitoyl-CoA hydrolase (EC 3.1.2.2).
  - forward direction; rate law Michaelis-Menten; recombinant; pH 7, 37 °C; Km(Lauroyl-CoA) 0.000146 ± 2.2e-05 M, kcat 10.13 ± 0.87 s^-1, kcat/Km(Lauroyl-CoA) 6.944e+04 M^-1 s^-1, concentration(Lauroyl-CoA) 0.025 to 0.2 M
Homo sapiens: palmitoyl-CoA hydrolase (EC 3.1.2.2), ACOT7 (O00154). Source: Purification, molecular cloning, and genomic organization of human brain long-chain acyl-CoA hydrolase (PMID 10578051).
  - forward direction; tissue brain; rate law Michaelis-Menten; pH 7.4, 30 °C; concentration(Lauroyl-CoA) 0 to 5e-05 M, Km(Lauroyl-CoA) 7.6e-06 M, concentration(unknown compound) 1.8e-05 mg/ml, Vmax 0.004583 katal g^-1
Homo sapiens: palmitoyl-CoA hydrolase (EC 3.1.2.2), ACOT2 (P49753). Source: Analysis of the mouse and human acyl-CoA thioesterase (ACOT) gene clusters shows that convergent, functional evolution results in a reduced number of human peroxisomal ACOTs (PMID 16940157).
  - forward direction; tissue liver; recombinant; pH 7.4; Km(Lauroyl-CoA) 8.9e-06 ± 2e-07 M, Vmax 1.135e-05 ± 1.567e-06 mol s^-1 g^-1
Homo sapiens: palmitoyl-CoA hydrolase (EC 3.1.2.2), THEM4 (Q5T1C6). Source: The Akt C-terminal modulator protein is an acyl-CoA thioesterase of the Hotdog-Fold family (PMID 19453107).
  - forward direction
  - forward direction; inhibited by 4-Hydroxybenzoate
  values for mutant delta39 C-terminal His6-tag, pH 7.5, 25.0 °C: Km(Lauroyl-CoA) 3.3e-06 M, kcat(Lauroyl-CoA) 4.7 s^-1, kcat/Km(Lauroyl-CoA) 1.4e+06 M^-1 s^-1
Homo sapiens: palmitoyl-CoA hydrolase (EC 3.1.2.2), ACOT1 (Q86TX2). Source: Analysis of the mouse and human acyl-CoA thioesterase (ACOT) gene clusters shows that convergent, functional evolution results in a reduced number of human peroxisomal ACOTs (PMID 16940157).
  - forward direction; tissue liver; recombinant; pH 7.4; Vmax 1.167e-05 ± 2.533e-06 mol s^-1 g^-1, Km(Lauroyl-CoA) 3.6e-06 ± 1e-06 M
Homo sapiens: acyl-CoA hydrolase (EC 3.1.2.20), ACOT13 (Q9NPJ3). Source: The mechanisms of human hotdog-fold thioesterase 2 (hTHEM2) substrate recognition and catalysis illuminated by a structure and function based analysis (PMID 19170545).
  - forward direction; rate law Michaelis-Menten; recombinant; pH 7.5, 25 °C; kcat/Km(Lauroyl-CoA) 1900 M^-1 s^-1, kcat 0.019 ± 0.001 s^-1, Km(Lauroyl-CoA) 9.9e-06 ± 8e-07 M
Mus musculus: Thiolester hydrolases (EC 3.1.2), Acot13 (Q9CQR4). Source: Thioesterase superfamily member 2 (Them2)/acyl-CoA thioesterase 13 (Acot13): a homotetrameric hotdog fold thioesterase with selectivity for long-chain fatty acyl-CoAs (PMID 19405909).
  - forward direction; rate law Michaelis-Menten; recombinant; pH 7.5, 37 °C; Km(Lauroyl-CoA) 2.75e-05 M, kcat/Km(Lauroyl-CoA) 1400 M^-1 s^-1, kcat 0.038 s^-1, concentration(Lauroyl-CoA) 0 to 0.0001 M, Vmax 6.283e-07 mol s^-1 g^-1
Mus musculus: palmitoyl-CoA hydrolase (EC 3.1.2.2), Acot1 (O55137). Source: The peroxisome proliferator-induced cytosolic type I acyl-CoA thioesterase (CTE-I) is a serine-histidine-aspartic acid alpha /beta hydrolase (PMID 11694534).
  - forward direction; tissue liver; recombinant; Km(Lauroyl-CoA) 2.6e-06 M, Vmax 1.3e-05 mol s^-1 g^-1, concentration(Lauroyl-CoA) 0 to 1e-05 M
Mus musculus: palmitoyl-CoA hydrolase (EC 3.1.2.2), Acot5 (Q6Q2Z6). Source: Molecular cloning and characterization of two mouse peroxisome proliferator-activated receptor alpha (PPARalpha)-regulated peroxisomal acyl-CoA thioesterases (PMID 15007068).
  - forward direction; tissue liver; recombinant; pH 7.4; Km(Lauroyl-CoA) 7.6e-06 M, Vmax 1.833e-05 mol s^-1 g^-1, concentration(Lauroyl-CoA) 0 to 2.5e-05 M
Mus musculus: palmitoyl-CoA hydrolase (EC 3.1.2.2), Acot3 (Q9QYR7). Source: Molecular cloning and characterization of two mouse peroxisome proliferator-activated receptor alpha (PPARalpha)-regulated peroxisomal acyl-CoA thioesterases (PMID 15007068).
  - forward direction; tissue liver; recombinant; pH 7.4; Km(Lauroyl-CoA) 7.6e-06 M, concentration(Lauroyl-CoA) 0 to 2.5e-05 M, Vmax 2.333e-05 mol s^-1 g^-1
Penicillium brevicompactum: Carboxylic ester hydrolases (EC 3.1.1), mpaH' (A0A0B5LB55). Source: Compartmentalized biosynthesis of mycophenolic acid (PMID 31209052).
  - forward direction

Reaction: H2O + Lauroyl-CoA <-> Coenzyme A + Dodecanoate (SABIO-RK)
MetaNetX Reaction: MNXR99128
Rhea Reaction: 30135
MetaCyc Reaction: RXN-9627